MNXR106214: Resistance-Nodulation-Cell Division (RND)

Reaction: hydrogencarbonate [side 1] + leukotriene B4 [side 2] + glutathione [side 1] = hydrogencarbonate [side 2] + leukotriene B4 [side 1] + glutathione [side 2]
Mass and charge balanced. Transport between compartments.
EC numbers: 2.A.60.1.2

The same reaction in each source database:
- BiGG r2317 (Resistance-Nodulation-Cell Division (RND)): Reduced glutathione [extracellular] + Bicarbonate [extracellular] + Leukotriene B4(1-) [cytosol] = Reduced glutathione [cytosol] + Bicarbonate [cytosol] + Leukotriene B4(1-) [extracellular]
- VMH r2317: Bicarbonate [cytosol] + Reduced glutathione [cytosol] + leukotriene B4(1-) [extracellular] => Bicarbonate [extracellular] + Reduced glutathione [extracellular] + leukotriene B4(1-) [cytosol]
